Equation: 2-deoxy-D-ribose + ATP = 2-deoxy-D-ribose 5-phosphate + ADP + H(+)
Left side:
- 2-deoxy-D-ribose [2-deoxy-D-ribofuranose]: CHEBI:90761; formula C5H10O4, charge 0; SMILES OC[C@H]1OC(O)C[C@@H]1O
- ATP [ATP(4−)]: CHEBI:30616; formula C10H12N5O13P3, charge -4; SMILES Nc1ncnc2c1ncn2[C@@H]1O[C@H](COP(=O)([O-])OP(=O)([O-])OP(=O)([O-])[O-])[C@@H](O)[C@H]1O
Right side:
- 2-deoxy-D-ribose 5-phosphate [2-deoxy-D-ribofuranose 5-phosphate(2−)]: CHEBI:62877; formula C5H9O7P, charge -2; SMILES O=P([O-])([O-])OC[C@H]1OC(O)C[C@@H]1O
- ADP [ADP(3−)]: CHEBI:456216; formula C10H12N5O10P2, charge -3; SMILES Nc1ncnc2c1ncn2[C@@H]1O[C@H](COP(=O)([O-])OP(=O)([O-])[O-])[C@@H](O)[C@H]1O
- H(+) [hydron]: CHEBI:15378; formula H, charge 1; SMILES [H+]
Reaction SMILES (left to right): OC[C@H]1OC(O)C[C@@H]1O.NC1=NC=NC2=C1N=CN2[C@@H]1O[C@H](COP(=O)([O-])OP(=O)([O-])OP(=O)([O-])[O-])[C@@H](O)[C@H]1O>>O=P([O-])([O-])OC[C@H]1OC(O)C[C@@H]1O.NC1=NC=NC2=C1N=CN2[C@@H]1O[C@H](COP(=O)([O-])OP(=O)([O-])[O-])[C@@H](O)[C@H]1O.[H+]
Status: approved, chemically balanced.

Enzymes curated in Swiss-Prot (5 proteins, 5 organisms):
- Bacillus subtilis (strain 168): ccrZ (C0SPC1; experimental; PMID:35576203)
- Salmonella typhi: deoK (P0DX97; physiological direction left-to-right; experimental; PMID:10648508)
- Salmonella typhimurium (strain LT2 / SGSC1412 / ATCC 700720): deoK (Q7CPF5; physiological direction left-to-right; experimental; PMID:4376665)
- Streptococcus pneumoniae (strain ATCC BAA-255 / R6): ccrZ (Q8DQV8; by similarity)
- Streptococcus pneumoniae serotype 2 (strain D39 / NCTC 7466): ccrZ (A0A0H2ZQL5; by similarity)

Literature: PMID:13641245, PMID:10648508, PMID:4867740, PMID:13563487

Enzyme classification: EC 2.7.1.229, deoxyribokinase
Cross-references: MetaCyc RXN-14223; KEGG R02750
Rhea entry RHEA:30871.
